MetaCyc pathway: L-galactose degradation

1 reaction in ModelSEED biochemistry, ordered through shared intermediates.

1. rxn40670 | unnamed reaction | NADP + L-Galactose <=> NADPH + H+ + L-galactono-1,5-lactone | dG'0 -0.4 +/- 0.7 kcal/mol (openTECR)

Classes: Galactose Degradation; Sugar Degradation; Carbohydrate Degradation; Degradation/Utilization/Assimilation